Pathway figure: Canonical and non-canonical inflammasome pathways
Paper: Reactive Glia Inflammatory Signaling Pathways and Epilepsy. Pascual Sanz, et al. Int J Mol Sci. 2020 Jun;21(11):4096. PMC7312833, F2
Candidate Homo sapiens genes, from OCR of the figure and alias matching: NLRP3, GSDMD, IL1B

Caption: Canonical and non-canonical inflammasome pathways. The canonical pathway is a two-step process: first, the NF-kB pathway activates the expression of pro-IL-1β and pro-IL-18; then activation of the inflammasome (e.g., NLRP3) is required (e.g., by K+ efflux or by ROS) to activate caspase1. In the non-canonical pathway, the activation of caspase11 by intracellular inducers leads to the generation of Gasdermin-Nterm (GSDMD-Nterm), which translocates to the membrane and creates pores that allow the efflux of K+ and the release of mature cytokines. See text for details. Components of the pathway that are increased in epilepsy are in blue. Caspase 11 (i), inactive form. Pointed arrows define the direction of the signaling pathways. Wide grey arrow indicate transcriptional regulation.
